Organism: Mycobacterium sp. (strain KMS)

Sub-pathway: O-acetyl-L-homoserine from L-homoserine
Step 1 of 1: Homoserine O-acetyltransferase, gene metXA (Mkms_1224), UniProt A1UC78, EC 2.3.1.31
  L-homoserine + acetyl-CoA = O-acetyl-L-homoserine + CoA [RHEA:13701]
  Location: Cytoplasm
  Function: Transfers an acetyl group from acetyl-CoA to L-homoserine, forming acetyl-L-homoserine.
  Evidence for the pathway: by sequence model

Pathway: L-methionine biosynthesis via de novo pathway (amino-acid biosynthesis) in Mycobacterium sp. (strain KMS).
